SHEDDING NEW LIGHT ON NEURODEGENERATIVE DISEASES THROUGH THE MAMMALIAN TARGET OF RAPAMYCIN
SHEDDING NEW LIGHT ON NEURODEGENERATIVE DISEASES THROUGH THE MAMMALIAN TARGET OF RAPAMYCIN. Zhao Zhong Chong, et al. Prog Neurobiol. ;99(2):128-148. PMC3479314, F2

Growth factors activate phosphoinositide 3 kinase (PI 3-K) and Akt. Once active, Akt can directly phosphorylate proline rich Akt substrate 40 kDa (PRAS40) on threonine246 (T246), resulting in its dissociation from the regulatory associated protein of mTOR (Raptor) and preventing inhibition of mTORC1. Akt also can also activate IκB kinase-α (IKKα) to increase the activity of mTORC1 through its association with Raptor. In the extracellular signal related kinase (ERK) pathway, ERK is activated following Ras activation of mitogen activated kinase/ERK kinase (MEK). This leads to activation of ribosomal S6 kinase (RSK), which phosphorylates Raptor on the residues of serine719, serine721, and serine722 (S719, S721, and S722) resulting in enhanced activation of mTORC1. Nutrient deficiency reduces cellular ATP level and stimulates AMP activated protein kinase (AMPK), which leads to the phosphorylation of Raptor on S722 and serine792 (S792) and results in the binding of Raptor to the cytoplasmic docking protein 14-3-3. Amino acids can activate Rag GTPase. In mammalian cells, RagA or RagB forms heterodimers with either RagC or RagD. These heterodimers strongly bind to Raptor, which is necessary to initiate amino acid signaling for mTORC1. Upon activation, mTORC1 phosphorylates its two major downstream targets p70 ribosome S6 kinase (p70S6K) and eukaryotic initiation factor 4E-binding protein 1 (4EBP1). mTOR also can phosphorylate PRAS40 on the serine residues serine183, serine212, and serine221 (S183, S212, S221). Phosphorylation of PRAS40 on S221 or T246 promotes its binding to protein 14-3-3. (p = phosphorylation).
